Organism: Serratia proteamaculans (strain 568)

Sub-pathway: L-methionine from L-homocysteine (MetE route)
Step 1 of 1: 5-methyltetrahydropteroyltriglutamate--homocysteine methyltransferase, gene metE (Spro_0242), UniProt A8G8B2, EC 2.1.1.14
  5-methyltetrahydropteroyltri-L-glutamate + L-homocysteine = tetrahydropteroyltri-L-glutamate + L-methionine [RHEA:21196]
  Cofactors: Zn(2+)
  Evidence for the pathway: by sequence model

Sub-pathway: O-succinyl-L-homoserine from L-homoserine
Step 1 of 1: Homoserine O-succinyltransferase, gene metAS (Spro_4504), UniProt A8GKF8, EC 2.3.1.46
  L-homoserine + succinyl-CoA = O-succinyl-L-homoserine + CoA [RHEA:22008]
  Location: Cytoplasm
  Function: Transfers a succinyl group from succinyl-CoA to L-homoserine, forming succinyl-L-homoserine.
  Evidence for the pathway: by sequence model

Pathway: L-methionine biosynthesis via de novo pathway (amino-acid biosynthesis) in Serratia proteamaculans (strain 568).
